Organism: Homo sapiens

Regulation collected from pathway and interaction resources:
1. Binding partners, no direction known: GOLM1 [HPRD, SPIKE; PMID 16169070]

Intercellular roles and location: intracellular, transmembrane, transmembrane predicted

Target: B3GNT4
Identifier: Q9C0J1
Protein name: N-acetyllactosaminide beta-1,3-N-acetylglucosaminyltransferase 4